Automatic matches of the figure's words to Homo sapiens gene names (unchecked): RELA, SYT1, GORASP1, WNK1, SMAD4, CD40, ARHGEF7, ASCC1, H3P40

Caption: A peptide that blocks the interaction of NF-κB p65 subunit with Smad4 enhances BMP2-induced bone formation. Inhibitors of the classical NF-κB pathway have been reported to promote bone formation, but mice deficient in p65, the main subunit of NF-κB, are embryonic lethal and must be considered for possible side effects. Therefore, we investigated the molecular mechanism by which NF-κB suppresses BMP signaling and revealed that p65 and the BMP-signaling molecule Smad4 are associated. We suggested the possibility of enhancing the effect of BMP without impairing the function of NF-κB by using a peptide that specifically inhibits the association site.
Paper: The Role of NF-κB in Physiological Bone Development and Inflammatory Bone Diseases: Is NF-κB Inhibition “Killing Two Birds with One Stone”?. Eijiro Jimi, et al. Cells. 2019 Dec;8(12):1636. PMC6952937, F3
Pathway figure: A peptide that blocks the interaction of NFKB p65 subunit with Smad4 enhances BMP2-induced bone formation
